MNXR170164: reaction in the MetaNetX namespace

Reaction: N(6)-(2E)-butenoyl-L-lysyl-[protein] (MNXM1090705) + CoA (MNXM727276) = L-lysyl-[protein] (MNXM1091310) + (2E)-butenoyl-CoA (MNXM1363936)
Not balanced or not checked.
Compounds:
- N(6)-(2E)-butenoyl-L-lysyl-[protein] (MNXM1090705; rheaG:13707)
- CoA (MNXM727276; chebi:57287), C21H32N7O16P3S, charge -4, SMILES CC(C)(COP(=O)([O-])OP(=O)([O-])OC[C@H]1O[C@@H](N2C=NC3=C2N=CN=C3N)[C@H](O)[C@@H]1OP(=O)([O-])[O-])[C@@H](O)C(=O)NCCC(=O)NCCS
- L-lysyl-[protein] (MNXM1091310; rheaG:9752)
- (2E)-butenoyl-CoA (MNXM1363936; chebi:57332), C25H36N7O17P3S, charge -4, SMILES C/C=C/C(=O)SCCNC(=O)CCNC(=O)[C@H](O)C(C)(C)COP(=O)([O-])OP(=O)([O-])OC[C@H]1O[C@@H](N2C=NC3=C2N=CN=C3N)[C@H](O)[C@@H]1OP(=O)([O-])[O-]

The same reaction in each source database:
- Rhea 53908: (2E)-butenoyl-CoA + L-lysyl-[protein] = N(6)-(2E)-butenoyl-L-lysyl-[protein] + CoA + H(+)
